Category: Hermanski-Pudlak Syndrome
Organism: Homo sapiens
Source: DisGeNet, disease

Members (8):
AP3D1, BLOC1S3, BLOC1S6, DTNBP1, HPS3, HPS4, HPS5, HPS6